Diketopiperazines
Mus musculus, Comparative Toxicogenomics Database, MeSH D054659

Interactions in context:
- Diketopiperazines inhibits the reaction [Polyphosphates results in increased expression of GPT protein] (PMID 27481191)

Effects on cell and tissue processes:
- Diketopiperazines inhibits the reaction [Polyphosphates affects regulation of membrane permeability], in Blood Vessels (PMID 27481191)
